violacein biosynthesis (MetaCyc pathway)

14 reactions in ModelSEED biochemistry, ordered through shared intermediates.

1. O2 + L-Tryptophan => H2O2 + 2-imino-3-(indol-3-yl)propanoate
  RXN-10922.c, rxn21218; EC 1.4.3.-, 1.4.3.23
2. 2 2-imino-3-(indol-3-yl)propanoate <=> CO2 + NH3 + 2 H+ + protodeoxyviolaceinate
  RXN-13340.c, rxn23601
3. NADPH + O2 + H+ + protodeoxyviolaceinate => H2O + NADP + protoviolaceinate
  protoviolaceinate synthase, rxn23602; EC 1.14.13.-
4. NADPH + O2 + H+ + protoviolaceinate => H2O + NADP + violaceinate
  violaceinate synthase, rxn23603; EC 1.14.13.-
5. O2 + H+ + violaceinate => H2O + CO2 + 2-indolinone, 3-(2-(5-hydroxyindol-3-yl)-5-oxo-2-pyrrolin-4-ylidene)-
  RXN-13343.c, rxn23604
6. NADPH + O2 + H+ + protodeoxyviolaceinate => H2O + NADP + deoxyviolaceinate
  deoxyviolaceinate synthase, rxn23605; EC 1.14.13.-
7. O2 + H+ + deoxyviolaceinate => H2O + CO2 + deoxyviolacein
  RXN-13345.c, rxn23606
8. O2 + H+ + protodeoxyviolaceinate => H2O + CO2 + prodeoxyviolacein
  RXN-13346.c, rxn23607
9. O2 + H+ + protoviolaceinate => H2O + CO2 + proviolacein
  RXN-13347.c, rxn23608
10. O2 + H+ + protodeoxyviolaceinate + NADH-P-OR-NOP <=> H2O + protoviolaceinate + NAD-P-OR-NOP
  unnamed reaction, rxn40970; EC 1.14.13.217
11. O2 + H+ + protoviolaceinate + NADH-P-OR-NOP <=> H2O + violaceinate + NAD-P-OR-NOP
  unnamed reaction, rxn41885; EC 1.14.13.224
12. O2 + H+ + protodeoxyviolaceinate + NADH-P-OR-NOP <=> H2O + deoxyviolaceinate + NAD-P-OR-NOP
  unnamed reaction, rxn45413
13. N-[2-(carboxylatoamino)-1,2-bis(1H-indol-3-yl)ethyl]carbamate <=> CO2 + NH3 + protodeoxyviolaceinate
  unnamed reaction, rxn46259
14. H2O2 + 2 2-imino-3-(indol-3-yl)propanoate => 2 H2O + N-[2-(carboxylatoamino)-1,2-bis(1H-indol-3-yl)ethyl]carbamate
  unnamed reaction, rxn48071

Classes: Secondary Metabolite Biosynthesis